MNXR165155: reaction in the MetaNetX namespace

Reaction: NAD(P) (MNXM137) + (1R,3R)-chrysanthemal (MNXM747397) + H2O (WATER) = NAD(P)H (MNXM162231) + (1R,3R)-chrysanthemate (MNXM726672)
Not balanced or not checked.
EC numbers: 1.2.1

The same reaction in each source database:
- MetaCyc RXN-20923: (R,R)-chrysanthemal + NAD(P)+ + H2O => (R,R)-chrysanthemate + NAD(P)H + 2 H+
